Biochemical pathways: part I (part 2 of 2)
Homo sapiens pathway, WikiPathways WP3604
Classified as: classic metabolic pathway

- 16a-Hydroxyestrone leads to Estriol
- Estriol leads to 16a-Hydroxyandrost-4-ene-3,17-dione
- 16a-Hydroxyandrost-4-ene-3,17-dione leads to 16a-hydroxydehydroepiandrosterone
- Testosterone leads to 5-alpha-Dihydrotestosterone glucuronide
- Testosterone leads to 19-Hydroxytestosterone
- 19-Hydroxytestosterone leads to Estradiol
- Estradiol leads to Estrone
- Estradiol leads to Estriol
- Androstanedione leads to Androsterone
- Etiocholanedione leads to Etiocholanolone
- 5-androstenediol leads to Testosterone
- 20a,22b-Dihydroxycholesterol leads to Pregnenolone + isocaproic aldehyde
- Pregnenolone leads to Progesterone
- Pregnenolone leads to 21-Hydroxypregnenolone
- Pregnenolone leads to 17a-Hydroxypregnenolone
- Progesterone leads to Deoxycorticosterone
- Progesterone leads to 17-Hydroxyprogesterone
- Progesterone leads to 5b-pregnane-3,20-dione
- Deoxycorticosterone leads to Corticosterone
- Deoxycorticosterone leads to 21-Hydroxypregnenolone
- Corticosterone leads to 18-Hydroxycorticosterone
- Corticosterone leads to 11b,21-Dihydroxy-5b-pregnane-3,20-dione
- Corticosterone leads to 11-Dehydrocorticosterone
- 18-Hydroxycorticosterone leads to Aldosterone
- Aldosterone leads to Aldosterone hemiacetal
- Aldosterone leads to 11b,21-Dihydroxy-3,20-oxo-5b-pregnan-18-al
- Aldosterone hemiacetal leads to 11b,21-Dihydroxy-3,20-oxo-5b-pregnan-18-al
- 11b,21-Dihydroxy-5b-pregnane-3,20-dione leads to Tetrahydrocorticosterone
- Tetrahydrocorticosterone leads to 3a,21-Dihydroxy-5b-pregnane-11,20-dione
- 3a,21-Dihydroxy-5b-pregnane-11,20-dione leads to 3a,20a,21-Trihydroxy-5b-pregnan-11-one
- 3a,21-Dihydroxy-5b-pregnane-11,20-dione leads to 21-Hydroxy-5b-pregnane-3,11,20-trione
- 11-Dehydrocorticosterone leads to 21-Hydroxy-5b-pregnane-3,11,20-trione
- 5b-pregnane-3,20-dione leads to 3a-Hydroxy-5b-pregnane-20-one
- 3a-Hydroxy-5b-pregnane-20-one leads to Pregnanediol
- 7a-Hydroxycholesterol leads to 7a-Hydroxy-cholestene-3-one
- 7a-Hydroxy-cholestene-3-one leads to 7a-Hydroxy-5b-cholestan-3-one
- 7a-Hydroxy-cholestene-3-one leads to 7a,12a-Dihydroxy-cholestene-3-one
- 7a-Hydroxy-5b-cholestan-3-one leads to 3a,7a-Dihydroxy-5b-cholestane
- 3a,7a-Dihydroxy-5b-cholestane leads to Chenodeoxycholic acid
- 7a,12a-Dihydroxy-cholestene-3-one leads to 7a,12a-Dihydroxy-5b-cholestan-3-one
- Desmosterol leads to Ergosta-5,7,22,24,(28)-tetraen-3b-ol
- Desmosterol leads to Cholesterol
- Ergosta-5,7,22,24,(28)-tetraen-3b-ol leads to Ergosterol
- Ergosterol leads to Ergocalciferol
- 3a,11b,21-Trihydroxy-20-oxo-5b-pregnan-18-al leads to 11b,21-Dihydroxy-3,20-oxo-5b-pregnan-18-al
- L-Isoleucine leads to 3-Methyl-2-oxovaleric acid
- 3-Methyl-2-oxovaleric acid leads to 2-Methylbutyryl-CoA
- 2-Methylbutyryl-CoA leads to Tiglyl-CoA
- Tiglyl-CoA leads to 2-Methyl-3-hydroxybutyryl-CoA
- 2-Methyl-3-hydroxybutyryl-CoA leads to 2-Methylacetoacetyl-CoA
- 2-Methylacetoacetyl-CoA leads to Acetyl-CoA
- 2-Methylacetoacetyl-CoA leads to Propionyl-CoA
- Propionyl-CoA leads to S-Methylmalonyl-CoA
- L-Valine leads to Alpha-ketoisovaleric acid
- Alpha-ketoisovaleric acid leads to Isobutyryl-CoA
- Isobutyryl-CoA leads to Methacrylyl-CoA
- Methacrylyl-CoA leads to (S)-3-Hydroxyisobutyryl-CoA
- (S)-3-Hydroxyisobutyryl-CoA leads to (S)-3-Hydroxyisobutyric acid
- (S)-3-Hydroxyisobutyric acid leads to (S)-Methylmalonic acid semialdehyde
- (S)-Methylmalonic acid semialdehyde leads to S-Methylmalonyl-CoA
- (S)-Methylmalonic acid semialdehyde leads to (S)-b-aminoisobutyric acid
- Pantetheine leads to Pantetheine 4'-phosphate
- Pantetheine 4'-phosphate leads to Dephospho-CoA
- Dephospho-CoA leads to Coenzyme A
- Pantothenol leads to Pantothenic acid
- Pantothenic acid leads to D-4'-Phosphopantothenate
- D-4'-Phosphopantothenate + L-Cysteine leads to 4-Phosphopantothenoylcysteine
- 4-Phosphopantothenoylcysteine leads to Pantetheine 4'-phosphate
- Cholic acid leads to Choloyl-CoA
- Choloyl-CoA leads to Taurocholic acid
- Choloyl-CoA leads to Glycocholic acid
- 27-Deoxy-5b-cyprinol leads to 5b-Cyprinol sulfate
- 27-Deoxy-5b-cyprinol leads to 3a,7a,12a-Trihydroxy-5b-cholestanoic acid
- 5b-Cyprinol sulfate leads to scymnol sulfate
- 3a,7a,12a-Trihydroxy-5b-cholestanoic acid leads to 3a,7a,12a,24-Tetrahydroxy-5b-cholestanoyl-CoA
- 3a,7a,12a,24-Tetrahydroxy-5b-cholestanoyl-CoA leads to Choloyl-CoA
- Spermidine leads to Spermine
- Putrescine leads to Spermidine
- Putrescine leads to 4-Aminobutyraldehyde
- Ornithine leads to Putrescine + Guanidoacetic acid
- Ornithine leads to L-Glutamic-gamma-semialdehyde
- Ornithine leads to Citrulline + Carbamoylphosphate
- Citrulline leads to Argininosuccinic acid (also taking part, side not shown in the drawing: L-Aspartic acid)
- Argininosuccinic acid leads to L-Arginine + Fumaric acid
- L-Arginine leads to Ornithine + Urea

Also drawn, without a connecting line: (S)-Ureidoglycolic acid; Adenylsuccinic acid; 2,3-Diketo-L-gulonate; Chitobiose; Glycolic acid; 17-Hydroxyprogesterone

Metabolites: Succinic acid (HMDB0000254), Indolepyruvic acid (CHEBI:29750), Glycolic acid (HMDB0000115), Oxalacetic acid (HMDB0000223), L-Glutamic acid (HMDB0000148), Glyoxylic acid (HMDB0000119), cis-Aconitic acid (HMDB0000072), D-threo-Isocitric acid (HMDB0001874), Oxalosuccinic acid (HMDB0003974), Citric acid (HMDB0000094), Oxoglutaric acid (HMDB0000208), Succinyl-CoA (HMDB0001022), L-Malic acid (HMDB0000156), L-2-Amino-3-oxobutanoic acid (HMDB0006454), Fumaric acid (HMDB0000134), 5-Aminolevulinic acid (HMDB0001149), Oxalic acid (HMDB0002329), Acetyl-CoA (HMDB0001206), Porphobilinogen (HMDB0000245), 4-Aminobutyraldehyde (HMDB0001080), Gamma-Aminobutyric acid (HMDB0000112), Succinic acid semialdehyde (HMDB0001259), Pyrroline hydroxycarboxylic acid (HMDB0001369), 4-Hydroxy-L-proline (HMDB0006055), L-Proline (HMDB0000162), 1-Pyrroline-5-carboxylic acid (HMDB0001301), L-Glutamine (HMDB0000641), 1-Pyrroline-2-carboxylic acid (HMDB0006875), S-Lactoylglutathione (HMDB0001066), L-Glutamic acid 5-phosphate (HMDB0001228), L-Arginine (HMDB0000517), Argininosuccinic acid (HMDB0000052), L-Aspartic acid (HMDB0000191), D-Proline (HMDB0003411), Spermidine (HMDB0001257), Putrescine (HMDB0001414), Urea (HMDB0000294), Ornithine (HMDB0000214), Citrulline (HMDB0000904), Carbamoylphosphate (HMDB0001096), Orotic acid (HMDB0000226), 4,5-Dihydroorotic acid (HMDB0000528), Ureidosuccinic acid (HMDB0000828), Spermine (HMDB0001256), Fructose 6-phosphate (HMDB0000124), Glutathione (HMDB0000125), Oxidized glutathione (HMDB0003337), Gamma-Glutamylcysteine (HMDB0001049), L-Cysteine (HMDB0000574), D-2-Hydroxyglutaric acid (HMDB0000606), Phosphoenolpyruvic acid (HMDB0000263), Pyruvic acid (HMDB0000243), Glutaryl-CoA (HMDB0001339), L-Histidine (HMDB0000177), Uric acid (HMDB0000289), Glycine (HMDB0000123), Hydroxypyruvic acid (HMDB0001352), L-Alanine (HMDB0000161), L-Lactic acid (HMDB0000190), 2-Phospho-D-glyceric acid (HMDB0003391), 3-Phosphoglyceric acid (HMDB0000807), Glyceric acid 1,3-biphosphate (HMDB0001270), Glyceric acid (HMDB0000139), L-Asparagine (HMDB0000168), Fructose 1,6-bisphosphate (HMDB0001058), D-Glyceraldehyde 3-phosphate (HMDB0001112), Aminoacetone (HMDB0002134), Pyruvaldehyde (HMDB0001167), Glucose 6-phosphate (HMDB0001401), Glucose 1-phosphate (HMDB0001586), Uridine diphosphate glucose (HMDB0000286), Alpha-D-Glucose 1,6-bisphosphate (HMDB0003514), GDP-glucose (HMDB0003351), Uridine diphosphate glucuronic acid (HMDB0000935), D-Glucuronic acid 1-phosphate (HMDB0003976), D-Glucuronic acid (HMDB0000127), Gulonic acid (HMDB0003290), L-Gulonolactone (HMDB0003466), 5'-Phosphoribosyl-N-formylglycinamide (HMDB0001308), D-Ribose 5-phosphate (HMDB0001548), D-Sedoheptulose 7-phosphate (HMDB0001068), Xylulose 5-phosphate (HMDB0000868), D-Ribulose 5-phosphate (HMDB0000618), 6-Phosphogluconic acid (HMDB0001316), D-Ribulose (HMDB0000621), D-Ribose (HMDB0000283), Phosphoribosyl pyrophosphate (HMDB0000280), 5-Phosphoribosylamine (HMDB0001128),
Glycineamideribotide (HMDB0002022), 5'-phosphoribosyl-a-N-formylglycineamidine (HMDB0002305), AICAR (HMDB0001517), SAICAR (HMDB0000797), 5-Aminoimidazole ribonucleotide (HMDB0001235), Phosphoribosyl formamidocarboxamide (HMDB0001439), Inosinic acid (HMDB0000175), Inosine (HMDB0000195), Xanthosine (HMDB0000299), Hypoxanthine (HMDB0000157), Xanthine (HMDB0000292), Adenylsuccinic acid (HMDB0000536), Adenosine monophosphate (HMDB0000045), Adenosine (HMDB0000050), Adenine (HMDB0000034), Guanosine (HMDB0000133), Guanine (HMDB0000132), Guanosine monophosphate (HMDB0001397), Xanthylic acid (HMDB0001554), Guanosine diphosphate (HMDB0001201), Allantoin (HMDB0000462), Allantoic acid (HMDB0001209), Guanosine triphosphate (HMDB0001273), 2'-Deoxyguanosine 5'-monophosphate (HMDB0001044), (S)-Ureidoglycolic acid (HMDB0001005), dGDP (HMDB0000960), dGTP (HMDB0001440), Deoxyguanosine (HMDB0000085), Adenosine 3',5'-diphosphate (HMDB0000061), Adenosine triphosphate (HMDB0000538), dATP (HMDB0001532), dADP (HMDB0001508), Deoxyadenosine monophosphate (HMDB0000905), Deoxyadenosine (HMDB0000101), 5-amino-1-(5-phospho-D-ribosyl)imidazole-4-carboxylate (HMDB0006273), Urocanic acid (HMDB0000301), Histamine (HMDB0000870), 1-Methylhistamine (HMDB0000898), 4-Imidazolone-5-propionic acid (HMDB0001014), Hydantoin-5-propionic acid (HMDB0001212), Formiminoglutamic acid (HMDB0000854), Carglumic acid (HMDB0015673), 4-Hydroxyphenylpyruvic acid (HMDB0000707), L-Tyrosine (HMDB0000158), Phenylpyruvic acid (HMDB0000205), L-Phenylalanine (HMDB0000159), Homogentisic acid (HMDB0000130), Maleylacetoacetic acid (HMDB0002052), 4-Fumarylacetoacetic acid (HMDB0001268), Acetoacetic acid (HMDB0000060), 3,5-Diiodo-L-tyrosine (HMDB0003474), Iodotyrosine (HMDB0000021), Liothyronine (HMDB0000265), Thyroxine (HMDB0000248), L-Dopa (HMDB0000181), Dopamine (HMDB0000073), Norepinephrine (HMDB0000216), Epinephrine (HMDB0000068), Vanillylmandelic acid (HMDB0000291), Dopaquinone (HMDB0001229), Melanin (HMDB0004068), L-Tryptophan (HMDB0000929), 5-Hydroxy-L-tryptophan (HMDB0000472), Serotonin (HMDB0000259), 5-Hydroxyindoleacetaldehyde (HMDB0004073), 5-Hydroxyindoleacetic acid (HMDB0000763), Indoleacetic acid (HMDB0000197), Indoleacetaldehyde (HMDB0001190), Tryptamine (HMDB0000303), N'-Formylkynurenine (HMDB0001200), Oxoadipic acid (HMDB0000225), L-Kynurenine (HMDB0000684), L-3-Hydroxykynurenine (HMDB0011631), 3-Hydroxyanthranilic acid (HMDB0001476), Xanthurenic acid (HMDB0000881), Kynurenic acid (HMDB0000715), 2-Aminobenzoic acid (HMDB0001123), 2-Amino-3-carboxymuconic acid semialdehyde (HMDB0001330), Quinolinic acid (HMDB0000232), 2-Aminomuconic acid semialdehyde (HMDB0001280), Picolinic acid (HMDB0002243), 2-Aminomuconic acid (HMDB0001241), Aminoadipic acid (HMDB0000510), Saccharopine (HMDB0000279), L-Lysine (HMDB0000182), N6-Acetyl-L-lysine (HMDB0000206), 2-Keto-6-aminocaproate (HMDB0012151), 2-Keto-6-acetamidocaproate (HMDB0012150), D-1-Piperideine-2-carboxylic acid (HMDB0001084),
L-Pipecolic acid (HMDB0000716), Glutaric acid (HMDB0000661), Glutaconyl-CoA (HMDB0001290), Crotonoyl-CoA (HMDB0002009), Allysine (HMDB0001263), 5-Hydroxylysine (HMDB0000450), Galactosylhydroxylysine (HMDB0000600), Hydroxymethylbilane (HMDB0001137), Uroporphyrinogen I (HMDB0002211), Uroporphyrinogen III (HMDB0001086), Uroporphyrin III (HMDB0000916), Coproporphyrinogen III (HMDB0001261), Coproporphyrin III (HMDB0000570), Protoporphyrinogen IX (HMDB0001097), Coproporphyrinogen I (HMDB0002158), Coproporphyrin I (HMDB0000643), Uroporphyrin I (HMDB0000936), Protoporphyrin IX (HMDB0000241), Heme (HMDB0003178), Adenosine phosphosulfate (HMDB0001003), D-Lactic acid (HMDB0001311), L-Threonine (HMDB0000167), Acetaldehyde (HMDB0000990), 2-Ketobutyric acid (HMDB0000005), 2-Hydroxybutyric acid (HMDB0000008), L-Homoserine (HMDB0000719), N-acetyl-S-(3-oxo-3-carboxy-n-propyl)cysteine (HMDB0002194), Homocysteine (HMDB0000742), S-Adenosylhomocysteine (HMDB0000939), S-Adenosylmethionine (HMDB0001185), L-Methionine (HMDB0000696), Methionine sulfoxide (HMDB0002005), 3-Mercaptopyruvic acid (HMDB0001368), L-Cystine (HMDB0000192), Thiocysteine (HMDB0003585), 3-Sulfinoalanine (HMDB0000996), Hypotaurine (HMDB0000965), Cysteic acid (HMDB0002757), Taurine (HMDB0000251), 3-Sulfinylpyruvic acid (HMDB0001405), Sulfite (HMDB0000240), Sulfate (HMDB0001448), Phosphoadenosine phosphosulfate (HMDB0001134), L-Serine (HMDB0000187), O-Acetylserine (HMDB0003011), R-Methylmalonyl-CoA (HMDB0002255), S-Methylmalonyl-CoA (HMDB0002310), Propionyl-CoA (HMDB0001275), Propinol adenylate (HMDB0006806), Propionic acid (HMDB0000237), Acrylyl-CoA (HMDB0002307), 3-Hydroxypropionyl-CoA (HMDB0006807), Hydroxypropionic acid (HMDB0000700), Malonic semialdehyde (HMDB0011111), Malonic acid (HMDB0000691), Malonyl-CoA (HMDB0001175), L-4-Hydroxyglutamate semialdehyde (HMDB0006556), 4-Hydroxy-L-glutamic acid (HMDB0002273), 4-Hydroxy-2-oxoglutaric acid (HMDB0002070), L-Glutamic-gamma-semialdehyde (HMDB0002104), 5-Amino-2-oxopentanoic acid (HMDB0006272), Phosphoguanidinoacetate (HMDB0003705), Guanidoacetic acid (HMDB0000128), Creatine (HMDB0000064), Phosphocreatine (HMDB0001511), Orotidylic acid (HMDB0000218), Uridine 5'-monophosphate (HMDB0000288), 1-Pyrroline-4-hydroxy-2-carboxylate (HMDB0002234), allo-4-hydroxy-d-proline (PubChem-compound 440014), Pyrrole-2-carboxylic acid (HMDB0004230), 2-oxo-4-hydroxy-5-aminovaleric acid, Uridine 5'-diphosphate (HMDB0000295), Uridine triphosphate (HMDB0000285), Uridine (HMDB0000296), Uracil (HMDB0000300), Cytidine (HMDB0000089), Cytidine monophosphate (HMDB0000095), Cytidine triphosphate (HMDB0000082), CDP (HMDB0001546), Cytosine (HMDB0000630), Dihydrouracil (HMDB0000076), Ureidopropionic acid (HMDB0000026), Beta-Alanine (HMDB0000056), Deoxyuridine triphosphate (HMDB0001191), dUDP (HMDB0001000), dUMP (HMDB0001409), dCTP (HMDB0000998), dCDP (HMDB0001245), dCMP (HMDB0001202), Thymidine 5'-triphosphate (HMDB0001342), Thymidine (HMDB0000273), Thymine (HMDB0000262),
Dihydrothymine (HMDB0000079), Ureidoisobutyric acid (HMDB0002031), (R)-b-aminoisobutyric acid (HMDB0002299), dTDP (HMDB0001274), 5-Thymidylic acid (HMDB0001227), Deoxycytidine (HMDB0000014), 5,10-Methylene-THF (HMDB0001533), Dihydrofolic acid (HMDB0001056), 3a,11b,21-Trihydroxy-20-oxo-5b-pregnan-18-al (HMDB0006753), 11b,21-Dihydroxy-3,20-oxo-5b-pregnan-18-al (HMDB0006754), Aldosterone (HMDB0000037), 18-Hydroxycorticosterone (HMDB0000319), Aldosterone hemiacetal (PubChem-compound 5461066), Corticosterone (HMDB0001547), Deoxycorticosterone (HMDB0000016), Progesterone (HMDB0001830), Pregnenolone (HMDB0000253), 21-Hydroxypregnenolone (HMDB0004026), 17a-Hydroxypregnenolone (HMDB0000363), Dehydroepiandrosterone (HMDB0000077), 17-Hydroxyprogesterone (HMDB0000374), Androstenedione (HMDB0000053), Testosterone (HMDB0000234), 19-Hydroxytestosterone (HMDB0006769), Estradiol (HMDB0000151), Estrone (HMDB0000145), Estriol (HMDB0000153), 2-Hydroxyestrone (HMDB0000343), 2-Methoxyestrone (HMDB0000010), 16a-Hydroxyestrone (HMDB0000335), 16a-Hydroxyandrost-4-ene-3,17-dione (HMDB0006774), 17a,21-Dihydroxy-5b-pregnane-3,11,20-trione (HMDB0006758), 16a-hydroxydehydroepiandrosterone (PubChem-compound 102030), 5-androstenediol (PubChem-compound 10062826), Cortisol (HMDB0000063), Cortisone (HMDB0002802), Tetrahydrocortisone (HMDB0000903), Cortolone (HMDB0003128), Cortol (HMDB0003180), Tetrahydrocortisol (HMDB0000949), 11b,17a,21-Trihydroxy-5b-pregnane-3,20-dione (HMDB0003259), 5-alpha-Dihydrotestosterone glucuronide (HMDB0006203), 19-Hydroxyandrost-4-ene-3,17-dione (HMDB0003955), 22b-Hydroxycholesterol (HMDB0004035), Dehydroepiandrosterone sulfate (PubChem-compound 12594), Androstanedione (HMDB0000899), Androsterone (HMDB0000031), 20a,22b-Dihydroxycholesterol (HMDB0006763), isocaproic aldehyde, Cholesterol (HMDB0000067), 7a-Hydroxycholesterol (HMDB0001496), 17a,20a-Dihydroxycholesterol (HMDB0006764), 7a-Hydroxy-cholestene-3-one (HMDB0001993), 2-methylheptanone, 3a,7a,12a-Trihydroxy-5b-cholestanoic acid (HMDB0003873), 7a,12a-Dihydroxy-cholestene-3-one (HMDB0002197), 7a,12a-Dihydroxy-5b-cholestan-3-one (HMDB0006887), 3a,7a,12a,24-Tetrahydroxy-5b-cholestanoyl-CoA (HMDB0006890), 27-Deoxy-5b-cyprinol (HMDB0001231), Choloyl-CoA (HMDB0001374), Cholic acid (HMDB0000619), Taurocholic acid (HMDB0000036), Glycocholic acid (HMDB0000138), 5b-Cyprinol sulfate (HMDB0006888), 7a-Hydroxy-5b-cholestan-3-one (HMDB0006892), scymnol sulfate (CHEBI:50107), 3a,7a-Dihydroxy-5b-cholestane (HMDB0006893), Chenodeoxycholic acid (HMDB0000518), Desmosterol (HMDB0002719), 7-Dehydrocholesterol (HMDB0000032), Lathosterol (HMDB0001170), Zymosterol intermediate 2 (HMDB0006271), delta-7,24-Cholestadien-3b-ol, Lanosterin (HMDB0001251), (S)-2,3-Epoxysqualene (HMDB0001188), Squalene (HMDB0000256), Farnesyl pyrophosphate (HMDB0000961), Geranyl-PP (HMDB0001285), Isopentenyl pyrophosphate (HMDB0001347), 5-Diphosphomevalonic acid (HMDB0001090), Mevalonic acid-5P (HMDB0001343), Mevalonic acid (HMDB0000227),
3-Hydroxy-3-methylglutaryl-CoA (HMDB0001375), Coenzyme A (HMDB0001423), Dephospho-CoA (HMDB0001373), Pantetheine (HMDB0003426), Pantetheine 4'-phosphate (HMDB0001416), 4-Phosphopantothenoylcysteine (HMDB0001117), Pantothenic acid (HMDB0000210), Pantothenol (HMDB0004231), D-4'-Phosphopantothenate (HMDB0001016), 4,4-Dimethyl-5a-cholesta-8,24-dien-3-b-ol (HMDB0001286), Vitamin D3 (HMDB0000876), Ergocalciferol (HMDB0000900), Ergosterol (HMDB0000878), Calcitriol (HMDB0001903), Pregnanediol (HMDB0004025), Tetrahydrocorticosterone (HMDB0000268), 11b,21-Dihydroxy-5b-pregnane-3,20-dione (HMDB0006757), 11-Dehydrocorticosterone (HMDB0004029), 3a-Hydroxy-5b-pregnane-20-one (HMDB0006759), 21-Hydroxy-5b-pregnane-3,11,20-trione (HMDB0006756), 3a,21-Dihydroxy-5b-pregnane-11,20-dione (HMDB0006755), 3a,20a,21-Trihydroxy-5b-pregnan-11-one, 5b-pregnane-3,20-dione, Ergosta-5,7,22,24,(28)-tetraen-3b-ol, L-Valine (HMDB0000883), Alpha-ketoisovaleric acid (HMDB0000019), Isobutyryl-CoA (HMDB0001243), Methacrylyl-CoA (HMDB0001011), (S)-3-Hydroxyisobutyryl-CoA (HMDB0001052), (S)-3-Hydroxyisobutyric acid (HMDB0000023), (S)-Methylmalonic acid semialdehyde (HMDB0002217), (S)-b-aminoisobutyric acid (HMDB0002166), L-Isoleucine (HMDB0000172), 3-Methyl-2-oxovaleric acid (HMDB0000491), 2-Methylbutyryl-CoA (HMDB0001041), Tiglyl-CoA (HMDB0002054), 2-Methyl-3-hydroxybutyryl-CoA (HMDB0001356), 2-Methylacetoacetyl-CoA (HMDB0001157), L-Leucine (HMDB0000687), Ketoleucine (HMDB0000695), Isovaleryl-CoA (HMDB0001113), 3-Methylcrotonyl-CoA (HMDB0001493), 3-Hydroxyisovaleryl-CoA (HMDB0006870), 3-Methylglutaconyl-CoA (HMDB0001057), Phosphohydroxypyruvic acid (HMDB0001024), Phosphoserine (HMDB0000272), Fructose 1-phosphate (HMDB0001076), Dihydroxyacetone phosphate (HMDB0001473), Glycerol 3-phosphate (HMDB0000126), Glycerol (HMDB0000131), Glyceraldehyde (HMDB0001051), D-Fructose (HMDB0000660), D-Glucose (HMDB0000122), D-Fructose 2,6-bisphosphate (HMDB0001047), Mannose 6-phosphate (HMDB0001078), D-Mannose (HMDB0000169), Sorbitol (HMDB0000247), Gluconolactone (HMDB0000150), Gluconic acid (HMDB0000625), 6-Phosphonoglucono-D-lactone (HMDB0001127), D-Erythrose 4-phosphate (HMDB0001321), D-Xylulose (HMDB0001644), Sedoheptulose-1,7-biphosphate, D-Xylitol (HMDB0002917), D-Xylose (HMDB0000098), L-Arabinose (HMDB0000646), L-Arabitol (HMDB0001851), 3-Dehydro-L-gulonate (HMDB0006334), L-Xylulose (PubChem-compound 22253), Ascorbic acid (HMDB0000044), 2-dehydro-l-gulonolactone, Dehydroascorbic acid (HMDB0001264), 2,3-Diketo-L-gulonate (HMDB0006511), D-Glucurono-6,3-lactone (HMDB0006355), L-Lyxonic acid (PubChem-compound 644110), Myo-inositol 1-phosphate (HMDB0000213), Erythroascorbic acid (PubChem-compound 54675810), Glucaric acid (HMDB0000663), Myoinositol (HMDB0000211), Cellobiose (HMDB0000055), Sucrose (HMDB0000258), 1-Phosphatidyl-D-myo-inositol (HMDB0006953), Galactose 1-phosphate (HMDB0000645), Uridine diphosphategalactose (HMDB0000302), D-Galactose (HMDB0000143), Alpha-Lactose (HMDB0000186),
Amylose (HMDB0003403), Amylopectin (HMDB0003255), D-Maltose (HMDB0000163), Choline (HMDB0000097), Betaine aldehyde (HMDB0001252), Betaine (HMDB0000043), Dimethylglycine (HMDB0000092), Sarcosine (HMDB0000271), Acetylcholine (HMDB0000895), Palmityl-CoA (HMDB0001338), 3-Dehydrosphinganine (HMDB0001480), Sphinganine (HMDB0000269), Sphingosine (HMDB0000252), Galactosylsphingosine (HMDB0000648), Phosphorylcholine (HMDB0001565), Citicoline (HMDB0001413), 5,10-Methenyltetrahydrofolic acid (HMDB0001354), N10-Formyl-THF (HMDB0000972), N5-Formyl-THF (HMDB0001562), 5-Methyltetrahydrofolic acid (HMDB0001396), 5-Formiminotetrahydrofolic acid (HMDB0001534), Tetrahydrofolic acid (HMDB0001846), Ethanolamine (HMDB0000149), O-Phosphoethanolamine (HMDB0000224), CDP-Ethanolamine (HMDB0001564), Glycerylphosphorylethanolamine (HMDB0000114), Glucosamine 6-phosphate (HMDB0001254), N-Acetyl-D-Glucosamine 6-Phosphate (HMDB0001062), N-Acetyl-glucosamine 1-phosphate (HMDB0001367), Glucosamine (HMDB0001514), N-Acetyl-D-glucosamine (HMDB0000215), Uridine diphosphate-N-acetylglucosamine (HMDB0000290), Uridine diphosphate-N-acetylgalactosamine (HMDB0000304), N-Acetyl-D-mannosamine (PubChem-compound 439281), N-Acetyl-D-mannosamine 6-phosphate (HMDB0001121), Chitobiose (HMDB0003556), b-acetyl-glucosaminide, N-Acetylneuraminate 9-phosphate (HMDB0006268), Neuraminic acid (HMDB0000830), Cortexolone (HMDB0000015), Etiocholanedione (HMDB0003769), Etiocholanolone (HMDB0000490), (S)-2,3,4,5-Tetrahydropiperidine-2-carboxylate (HMDB0012130)

References:
- Michal G (1998) On representation of metabolic pathways. Biosystems. PMID 9715748